Organism: Priestia megaterium (strain DSM 319 / IMG 1521) (Bacillus megaterium)

Member: Phosphate propanoyltransferase, gene pduL (BMD_3660), UniProt D5DKA5, EC 2.3.1.222
  propanoyl-CoA + phosphate = propanoyl phosphate + CoA [RHEA:28046]
  Cofactors: Zn(2+)
  Location: Bacterial microcompartment
  Function: Involved in 1,2-propanediol (1,2-PD) utilization within the bacterial microcompartment (BMC) dedicated to 1,2-PD degradation by catalyzing the conversion of propanoyl-CoA to propanoyl-phosphate.

Pathway: 1,2-propanediol degradation (polyol metabolism) in Priestia megaterium (strain DSM 319 / IMG 1521) (Bacillus megaterium).
